Ube2r2 (MGI:MGI:1914865)
GO-CAM causal activity model. Organism: Mus musculus.

Annotated activities:
- Ube2r2 has ubiquitin conjugating enzyme activity [GO_REF:0000008]